Target: FITM2
Organism: Homo sapiens
Identifier: Q8N6M3
Protein name: Acyl-coenzyme A diphosphatase FITM2

Regulation collected from pathway and interaction resources:
1. hsa-miR-373-3p targets the mRNA of FITM2 [miRecords; PMID 15685193]

Intercellular roles and location: intracellular, transmembrane